Organism: Homo sapiens
Source: CORUM
Cell line: HEK293 cells
Purification: anti tag coimmunoprecipitation
Reference: PMID 23246001

Subunits (3):
- BAG6 (BAG cochaperone 6): Large proline-rich protein BAG6
- UBL4A (ubiquitin like 4A): Ubiquitin-like protein 4A
- GET4 (guided entry of tail-anchored proteins factor 4): Golgi to ER traffic protein 4 homolog

Complex: Bag6-Ubl4A-Trc35 Complex
Synonyms: Holdase complex
Functions: positive regulation of ERAD pathway
